IL17RA: innate immunity interactions
Curated in InnateDB. Organism: Homo sapiens.

- Complex of 3 interactors (physical association). anti bait coimmunoprecipitation, epithelial cell, cervical cancer cell line, PMID 17277779
- Complex of 3 interactors (physical association). anti tag coimmunoprecipitation, epithelial cell, cervical cancer cell line, PMID 17277779; anti bait coimmunoprecipitation, epithelial cell, cervical cancer cell line, PMID 17277779
- Complex of 3 interactors (physical association). solid phase assay, PMID 18684971
- Complex of 3 interactors (physical association). surface plasmon resonance, PMID 19838198
- Complex of 5 interactors (physical association). anti tag coimmunoprecipitation, epithelial cell, embryonic kidney cell line, PMID 17277779
- IL17RA interacts with IL17A (physical association). biochemical, PMID 9367539; competition binding, fibroblast, kidney, PMID 9367539; fluorescence-activated cell sorting, epithelial cell, embryonic kidney cell line, PMID 11058597; fluorescence-activated cell sorting, fibroblast, kidney cell line, PMID 17911633; solid phase assay, PMID 18684971; surface plasmon resonance, PMID 19838198
- IL17RA interacts with IL17F (physical association). solid phase assay, PMID 18684971; surface plasmon resonance, PMID 19838198
- IL17RA interacts with IL17RC (physical association). anti tag coimmunoprecipitation, epithelial cell, embryonic kidney cell line, PMID 16785495; anti bait coimmunoprecipitation, epithelial cell, embryonic kidney cell line, PMID 16785495
- IL17RA interacts with IL17RD (physical association). anti tag coimmunoprecipitation, epithelial cell, embryonic kidney cell line, PMID 19079364; anti bait coimmunoprecipitation, epithelial cell, embryonic kidney cell line, PMID 19079364
- IL17RA interacts with TRAF3IP2 (physical association). anti bait coimmunoprecipitation, epithelial cell of lung, lung adenocarcinoma cell line, PMID 17035243; anti tag coimmunoprecipitation, epithelial cell, cervical cancer cell line, PMID 17277779; anti bait coimmunoprecipitation, epithelial cell of lung, lung adenocarcinoma cell line, PMID 17277779; affinity chromatography technology, PMID 17277779; affinity chromatography technology, PMID 25202827
- IL17RA interacts with Traf3ip2 (physical association). anti tag coimmunoprecipitation, epithelial cell, embryonic kidney cell line, PMID 17277779
- IL17RA interacts with Traf6 (physical association). anti tag coimmunoprecipitation, epithelial cell, embryonic kidney cell line, PMID 19079364
- IL17RA physically interacts with TRAF6 (physical interaction). anti tag coimmunoprecipitation, kidney cell line, PMID 17346928